Reaction: 2-Aminobenzoyl-ANleKAG-3-nitrotyrosine + H2O <-> 2-Aminobenzoyl-ANleK + AG-3-nitrotyrosine (SABIO-RK)

Streptococcus pyogenes: streptopain (EC 3.4.22.10), speB (P0C0J0). Source: Substrate specificity of the streptococcal cysteine protease (PMID 11553627).
  - H2O + 2-Aminobenzoyl-ANleKAG-3-nitrotyrosine => AG-3-nitrotyrosine + 2-Aminobenzoyl-ANleK
  values for wildtype, pH 7.0: kcat/Km(2-Aminobenzoyl-ANleKAG-3-nitrotyrosine) 2.1e+04 M^-1 s^-1